Pathway figure: Tonic inhibition is due to effects on ICC
Paper: Tonic inhibition of murine proximal colon is due to nitrergic suppression of Ca2+ signaling in interstitial cells of Cajal. Bernard T. Drumm, et al. Sci Rep. 2019;9:4402. PMC6416298, F8
Candidate Homo sapiens genes, from OCR of the figure and alias matching: DYM, SGCB, PRKG1, ANO1

Caption: Tonic inhibition is due to effects on ICC. Schematic illustrating how tonic inhibition affects ICC. Release of nitric oxide (NO) from enteric inhibitory motor neurons activates sGC in ICC, which leads to increased cGMP, and a subsequent decrease in Ca2+ release from ER. Reduced Ca2+ release decreases Ano1 activation, which due to the electrically coupled nature of the SIP syncytium leads to reduced excitability of SMCs. Also possible, but not tested in the current study, might be direct effects of NO on SMCs that may reduce contractions via the NO-sGC-cGMP pathway, leading to desensitization of the contractile element (CE) to cytoplasmic Ca2+.
